Text mining of the figure suggests these Homo sapiens genes: PTEN, ATM, BID, SOD2, BMI1

Caption: Reactive oxygen species (ROS) initiate a common pathway by which hematopoietic stem cells abandon self-renewal and exit quiescence in favor of differentiation. Stress may be in the form of DNA damage, which is sensed by the ATM-BID pathway. Low levels of DNA damage may result in BID phosphorylation and sequestration in the nucleus, whereas severe DNA damage, such as in the case of double strand breaks, results in the accumulation of phosphorylated and unphosphorylated BID in the mitochondria and ROS accumulation. Stress may also result from the removal of cytokines and growth signals, which is sensed by the PI3K-Akt pathway. Additionally, oxidative stress can result in the accumulation of ROS, which is damaging to DNA and other cellular components, and may lead to differentiation of HSCs.
Paper: DNA Damage Response, Redox Status and Hematopoiesis. Cary N. Weiss, et al. Blood Cells Mol Dis. ;52(1):12-18. PMC4006928, F1
Pathway figure: DNA Damage Response, Redox Status and Hematopoiesis
